# human
Organism: Homo sapiens
Source: scConnect, inferred from

Members (244):
1. ADM, ADM2, AGRP, AGT, ALOX5AP, AMH, ANGPT1, ANGPT4, ANXA1, APELA, APLN, APP, AREG, ARF1, BDNF, BMP10, BMP2, BMP4, BMP5, BMP6, BMP7, BMP8A, BMP8B, BTC, BTLA, C3, C5, CALCA, CAMP, CCK, CCL1, CCL13, CCL14, CCL15, CCL16, CCL17, CCL18, CCL2, CCL20, CCL21, CCL22, CCL23, CCL24, CCL25, CCL26, CCL27, CCL28, CCL3, CCL4, CCL5
2. CCL7, CD274, CD40LG, CD70, CLUL1, CNTF, CORT, CSF1, CSF2, CSF3, CSHL1, CTF1, CX3CL1, CXCL1, CXCL10, CXCL11, CXCL12, CXCL13, CXCL16, CXCL17, CXCL2, CXCL3, CXCL5, CXCL6, CXCL8, CXCL9, EDA, EDN2, EGF, ENHO, EPGN, EPO, EREG, FASLG, FLT3LG, GAS6, GAST, GDF1, GDF10, GDF15, GDF2, GDF3, GDF7, GDF9, GH1, GH2, GHRH, GHRL, GNRH2, GPR15LG
3. GRP, GUCA2A, GUCA2B, HBEGF, HCRT, HEBP1, HGF, IFNA10, IFNA14, IFNA16, IFNA17, IFNA2, IFNA21, IFNA4, IFNA5, IFNA6, IFNA7, IFNA8, IFNB1, IFNG, IFNK, IFNL1, IFNL2, IFNL3, IFNW1, IGF2, IL10, IL11, IL13, IL15, IL17A, IL17B, IL17C, IL17F, IL18, IL19, IL1A, IL1B, IL1RN, IL2, IL20, IL21, IL22, IL24, IL25, IL3, IL31, IL33, IL34, IL36A
4. IL36B, IL36G, IL36RN, IL37, IL4, IL5, IL6, IL7, IL9, INHBA, INHBB, INS, INSL3, KISS1, KITLG, KNG1, LEAP2, LEP, LIF, LTA, MADCAM1, MANSC1, MAPT, MLN, MSMB, MST1, MSTN, MT-RNR2, NCR3LG1, NGF, NMS, NMU, NPB, NPPA, NPPB, NPPC, NPVF, NPW, NRG1, NRG2, NRG3, NRG4, NTF3, NTF4, NTS, OSM, OSTN, PDGFC, PENK, POMC
5. PPBP, PPY, PRL, PROK1, PROK2, PROS1, PSAP, PTHLH, RARRES2, RLN1, RLN3, RPS19, SAA1, SELPLG, SPAG11B, TGFA, TGFB1, TGFB2, TGFB3, THPO, TNF, TNFSF10, TNFSF11, TNFSF12, TNFSF13, TNFSF13B, TNFSF14, TNFSF15, TNFSF18, TNFSF4, TNFSF8, TNFSF9, TSLP, VEGFA, VEGFB, VEGFC, VEGFD, VIP, WNT3A, WNT4, WNT5A, XCL1, XCL2, YARS1